Pathway figure: Second part of E
Paper: Identification of flux checkpoints in a metabolic pathway through white-box, grey-box and black-box modeling approaches. Ophélie Lo-Thong, et al. Sci Rep. 2020;10:13446. PMC7417601, F1

Caption: Second part of E. histolytica glycolysis pathway. The pathway is formed by 3-phosphoglycerate mutase (PGAM), enolase (ENO) and pyruvate phosphate dikinase (PPDK). Reduction of pyruvate to L-lactate (Lac) consuming NADH (dashed lines) is not part of the parasite pathway, but lactate dehydrogenase (LDH) was used in the in vitro reconstituted pathway in order to experimentally follow the final flux and establish a quasi steady-state to Lac . Metabolite action in enzyme inhibition is represented in red. 3PG 3-phosphoglycerate; 2PG 2-phosphoglycerate; PEP phosphoenolpyruvate; Pyr pyruvate.
